gyrophoric acid biosynthetic gene cluster (FunBGCs FBGC00702)

Organism: Humicola grisea CBS 459.76
Core enzymes: NR-PKS

Genes, in cluster order
- gyrPKS (BFD48323.1): polyketide synthase GyrPKS

References: PMID 38467568, doi:10.1002/anie.202402663